Relations of Homo sapiens RPL7AP45 in Comparative Toxicogenomics Database, through Pathway Commons

RPL7AP45 is affected by nickel sulfate [PMID 22714537]; potassium chromate [PMID 22714537].